Pathway figure: Schistosoma haematobium infection is associated with alterations in energy and purine-related metabolism in preschool-aged children
Paper: Schistosoma haematobium infection is associated with alterations in energy and purine-related metabolism in preschool-aged children. Derick N. M. Osakunor, et al. PLoS Negl Trop Dis. 2020 Dec;14(12):e0008866. PMC7735607, F5

Caption: a) Pathway map showing the affected metabolic pathways. The map was generated in MetaboAnalyst and shows all matched pathways according to p-values from the pathway enrichment analysis, and pathway impact values from the pathway topology analysis. The size of each circle represents the strength of the impact on the pathway, and significance levels based on p-values range from yellow (least significant) to red (most significant). b) Pathway-based model and interpretation for the affected metabolites and corresponding metabolic pathways during schistosome infection. In response to schistosome infection and increased demands from the host, there is ↑ glycolysis, ↑ pentose phosphate pathway (PPP), ↑ fatty acid synthesis ↑ gluconeogenesis ↑glycogenolysis, as well as ↑ purine synthesis for salvage by the parasite, leading to the observed increases in the host metabolites identified (i.e. AMP, ADP, 3-PG, and G6P). AMP, adenosine monophosphate; ADP, adenosine diphosphate; ATP, adenosine triphosphate; 3-PG, 3-phosphoglyceric acid; PPP, pentose phosphate pathway; SmAP, schistosome tegumental alkaline phosphatase.
